Organism: Scheffersomyces stipitis (strain ATCC 58785 / CBS 6054 / NBRC 10063 / NRRL Y-11545) (Yeast) (Pichia stipitis)

Sub-pathway: AMP from IMP
Step 1 of 2: Adenylosuccinate synthetase, gene PICST_85387, UniProt A3LYS9, EC 6.3.4.4
  IMP + L-aspartate + GTP = N(6)-(1,2-dicarboxyethyl)-AMP + GDP + phosphate + 2 H(+) [RHEA:15753]
  Cofactors: Mg(2+)
  Location: Cytoplasm
  Evidence for the pathway: by sequence model

Pathway: AMP biosynthesis via de novo pathway (purine metabolism) in Scheffersomyces stipitis (strain ATCC 58785 / CBS 6054 / NBRC 10063 / NRRL Y-11545) (Yeast) (Pichia stipitis).
